XMP biosynthesis via salvage pathway in Staphylococcus aureus (strain MRSA252)

Class: Purine metabolism

Sub-pathway: XMP from xanthine
Step 1 of 1: Xanthine phosphoribosyltransferase, gene xpt (SAR0406), UniProt Q6GJQ9, EC 2.4.2.22
  XMP + diphosphate = xanthine + 5-phospho-alpha-D-ribose 1-diphosphate [RHEA:10800]
  Location: Cytoplasm
  Function: Converts the preformed base xanthine, a product of nucleic acid breakdown, to xanthosine 5'-monophosphate (XMP), so it can be reused for RNA or DNA synthesis.
  Evidence for the pathway: by sequence model
